CRP regulon
Vibrio vulnificus YJ016, CollecTF

Regulator gene: Q7M7I9

Activated targets (13):
- VVA1465: site CTGAGATGACTGTCCCATTT at NC_005140.1:1611994-1612013, DNAse footprinting, EMSA, Luciferase reporter assay, Primer Extension assay, Western blot (quantitative) expression analysis, PMID 12947096
- VVA0781: site GGTGATCAAGATCACA at NC_005140.1:882893-882908, DNAse footprinting, EMSA, Primer Extension assay, qPCR [quantitative real-time], PMID 19139193
Operon VVA0964 to VVA0965
  - VVA0964: site TGTGACAGTGAGCCAA at NC_005140.1:1065208-1065223, DNAse footprinting, EMSA, Luciferase reporter assay, Northern blot, RNA dot blot, PMID 12356775
  - VVA0965
- VVA1644: site TTAAATAAGTTGCTTTTTACGA at NC_005140.1:1798031-1798052, DNAse footprinting, EMSA, Luciferase reporter assay, Primer Extension assay, PMID 16573699; site TTCGTGTGATCATGTAGTTGTTTT at NC_005140.1:1797989-1798012, DNAse footprinting, EMSA, Luciferase reporter assay, Primer Extension assay, PMID 16573699
Operon VV0584 to VV0587
  - VV0584: site AGTTGTGCAATAAATGAATTGT at NC_005139.1:568054-568075, EMSA, Luciferase reporter assay, Site directed mutagenesis, Visual sequence inspection, PMID 19028903
  - VV0585
  - VV0586
  - VV0587
Operon VVA1203 to VVA1206
  - VVA1203: site TGTGATCGCGAACAGA at NC_005140.1:1323543-1323558, DNAse footprinting, EMSA, qRT-PCR [RNA], PMID 21956110
  - VVA1204
  - VVA1205
  - VVA1206

Repressed targets (1):
- VV2808: site AAATGTTAAACCTGTCACTTCAC at NC_005139.1:2869378-2869400, EMSA, In-vitro transcription, Luciferase reporter assay, Site directed mutagenesis, Western blot (quantitative) expression analysis, PMID 18713737; site AACTTTGAAACAACTTGCGACAC at NC_005139.1:2868963-2868985, EMSA, In-vitro transcription, Luciferase reporter assay, Site directed mutagenesis, Western blot (quantitative) expression analysis, PMID 18713737
